Curated chemical-gene interactions, Comparative Toxicogenomics Database
Organism: Rattus norvegicus

The compound results in decreased expression of protein:
- Mfn1, Mfn2, Opa1 (PMID 27491814)

The compound results in decreased activity of protein:
- Cs (PMID 27491814)

The compound results in increased phosphorylation of protein:
- Dnm1l (PMID 27491814)

The compound results in increased expression of protein:
- Fis1 (PMID 27491814)

Effects on cell and tissue processes:
- the compound results in decreased cytochrome-c oxidase activity, in Myocytes, Cardiac, Mitochondria (PMID 27491814)
- the compound inhibits the reaction [Acetylcholine results in increased positive regulation of insulin secretion involved in cellular response to glucose stimulus], in Islets of Langerhans (PMID 31326399)
- acephate inhibits the reaction [the compound inhibits the reaction [Acetylcholine results in increased positive regulation of insulin secretion involved in cellular response to glucose stimulus]], in Islets of Langerhans (PMID 31326399)
- [acephate results in decreased response to dietary excess] inhibits the reaction [the compound inhibits the reaction [Acetylcholine results in increased positive regulation of insulin secretion involved in cellular response to glucose stimulus]], in Islets of Langerhans (PMID 31326399)
- [acephate results in decreased response to dietary excess] which results in decreased susceptibility to the compound, in Islets of Langerhans (PMID 31326399)

Compound: 4-diphenylacetoxy-1,1-dimethylpiperidinium (MeSH C042375)
